Reaction: NAD+ + (3S,4R)-3,4-Dihydroxycyclohexa-1,5-diene-1,4-dicarboxylate <-> NADH + H+ + CO2 + 3,4-Dihydroxybenzoate (SABIO-RK)